Heme O biosynthesis in Symbiobacterium thermophilum (strain DSM 24528 / JCM 14929 / IAM 14863 / T)

Class: Porphyrin-containing compound metabolism

Sub-pathway: heme O from protoheme
Step 1 of 1: Protoheme IX farnesyltransferase, gene ctaB (STH2093), UniProt Q67ML5, EC 2.5.1.141
  heme b + (2E,6E)-farnesyl diphosphate + H2O = Fe(II)-heme o + diphosphate [RHEA:28070]
  Location: Cell membrane; Multi-pass membrane protein
  Function: Converts heme B (protoheme IX) to heme O by substitution of the vinyl group on carbon 2 of heme B porphyrin ring with a hydroxyethyl farnesyl side group.
  Evidence for the pathway: by sequence model
